A drug

[Properties]
- Formula: C23H14F2NO2. Na
- Exact mass: 397.0890
- Mol weight: 397.35

[Efficacy]
- Antineoplastic, Antimetabolite

[Targets]
- DHODH

[Pathways of the targets]
- Pyrimidine metabolism (hsa00240)

This drug is Brequinar sodium (USAN).
KEGG drug D03154

[Classification]
- Target-based classification of drugs > Enzymes > Oxidoreductases (EC1) > Dehydrogenases > DHODH

[Cross-references]
- CAS: 96201-88-6
- PubChem: 17397308
- ChEBI: 177871
- LigandBox: D03154
- J-GLOBAL: J303.916A
